Fluazuron (INN)
KEGG drug D07964
Also called: Acatak Pour-ON (TN) [veterinary]

Properties:
Formula: C20H10Cl2F5N3O3
Exact mass: 505.0019
Mol weight: 506.21

Efficacy:
Insecticide (veterinary)

Comment:
insect growth regulator (chitin synthesis inhibitor)

Cross-references:
CAS: 86811-58-7
PubChem: 96024659
LigandBox: D07964
NIKKAJI: J561.811H
